Igll1 (MGI:MGI:96529)
Organism: Mus musculus
Type: Gene Ontology causal activity model

Annotated activities:
- Igll1 has protein binding; input Vpreb1a [physical interaction: PMID 8625987]
- Igll1 has protein binding; input Cdh17 [physical interaction: PMID 10906147]